# UDP-N-acetyl-D-galactosamine + Globotriaosylceramide <=> UDP + Globoside
KEGG reaction R05962

Equation:
UDP-N-acetyl-D-galactosamine + Globotriaosylceramide <=> UDP + Globoside

Pathways:
- Glycosphingolipid biosynthesis - globo and isoglobo series (map00603)
- Metabolic pathways (map01100)

Modules:
- Glycosphingolipid biosynthesis, globo-series, LacCer => Gb4Cer (M00068)

Enzymes:
- globotriaosylceramide 3-beta-N-acetylgalactosaminyltransferase (EC 2.4.1.79)

Orthologs:
- galactosylgalactosylglucosylceramide beta-D-acetylgalactosaminyltransferase (B3GALNT1, B3GALT3, K00719): human B3GALNT1

Comment:
- Same as: R05631
